# NADH pyrophosphatase (nudC, PA1823)

Organism: Pseudomonas aeruginosa PAO1
Location: Cytoplasmic
General function: Involved in hydrolase activity
Specific function: NAD(+) + H(2)O = AMP + NMN

## Pathways
Nicotinate and nicotinamide metabolism (pae00760)

## Metabolites
Adenosine monophosphate; Hydrogen ion; NAD; NADH; Nicotinamide ribotide; Nicotinic acid adenine dinucleotide; NMN; NMNH; Water

## Gene Ontology
Function: binding; catalytic activity; cation binding; hydrolase activity; ion binding; metal ion binding